Organism: Trypanosoma brucei brucei

Sub-pathway: N-acetyl-alpha-D-glucosamine 1-phosphate from alpha-D-glucosamine 6-phosphate (route I)
Step 1 of 2: Glucosamine 6-phosphate N-acetyltransferase, gene GNA1, UniProt E3Q1H1, EC 2.3.1.4
  D-glucosamine 6-phosphate + acetyl-CoA = N-acetyl-D-glucosamine 6-phosphate + CoA + H(+) [RHEA:10292] PMID:21531872
  Location: Glycosome
  Function: Involved in the biosynthesis of UDP-N-acetyl-alpha-D-glucosamine. Catalyzes the formation of N-acetyl-D-glucosamine 6-phosphate from acetyl-coenzyme A (acetyl-CoA) and D-glucosamine 6-phosphate.
  Evidence for the pathway: experimental (PMID:21531872)

Pathway: UDP-N-acetyl-alpha-D-glucosamine biosynthesis (nucleotide-sugar biosynthesis) in Trypanosoma brucei brucei.
